MNXR203953: reaction in the MetaNetX namespace

Reaction: 2 NADH (MNXM10) + 2 acetyl-CoA (MNXM1104266) + 3-S-hydroxy-pravastatin-tetranor-CoA (MNXM1581191) + 2 H(+) (MNXM1) + 2 H2O2 (MNXM732620) = 3-S-hydroxy-pravastatin-CoA (MNXM1581189) + 2 CoA (MNXM727276) + O2 (MNXM735438) + 2 NAD(+) (MNXM8) + 2 H2O (WATER)
Mass and charge balanced.
Compounds:
- NADH (MNXM10; chebi:57945), C21H27N7O14P2, charge -2, SMILES NC(=O)C1=CN([C@@H]2O[C@H](COP(=O)([O-])OP(=O)([O-])OC[C@H]3O[C@@H](N4C=NC5=C4N=CN=C5N)[C@H](O)[C@@H]3O)[C@@H](O)[C@H]2O)C=CC1
- acetyl-CoA (MNXM1104266; chebi:57288), C23H34N7O17P3S, charge -4, SMILES CC(=O)SCCNC(=O)CCNC(=O)[C@H](O)C(C)(C)COP(=O)([O-])OP(=O)([O-])OC[C@H]1O[C@@H](N2C=NC3=C2N=CN=C3N)[C@H](O)[C@@H]1OP(=O)([O-])[O-]
- 3-S-hydroxy-pravastatin-tetranor-CoA (MNXM1581191; vmhM:3hpvstetcoa), C40H59N7NaO21P3S, charge -4, SMILES CC(O)C(C)C(=O)OC1CC(O)C=C2C=CC(C)C(CCC(=O)SCCN=C([O-])CCN=C([O-])C(O)C(C)(C)COP(=O)(O)OP(=O)(O)OCC3OC(N4C=NC5=C(N)N=CN=C54)C(O)C3OP(=O)([O-])[O-])C21.[H].[Na]
- H(+) (MNXM1; mnx:PROTON), H, charge 1, SMILES [H+]
- H2O2 (MNXM732620; chebi:16240), H2O2, charge 0, SMILES [H]OO[H]
- 3-S-hydroxy-pravastatin-CoA (MNXM1581189; vmhM:3hpvscoa), C44H67N7NaO23P3S, charge -4, SMILES CC(O)C(C)C(=O)OC1CC(O)C=C2C=CC(C)C(CCC(O)CC(O)CC(=O)SCCN=C([O-])CCN=C([O-])C(O)C(C)(C)COP(=O)(O)OP(=O)(O)OCC3OC(N4C=NC5=C(N)N=CN=C54)C(O)C3OP(=O)([O-])[O-])C21.[H].[Na]
- CoA (MNXM727276; chebi:57287), C21H32N7O16P3S, charge -4, SMILES CC(C)(COP(=O)([O-])OP(=O)([O-])OC[C@H]1O[C@@H](N2C=NC3=C2N=CN=C3N)[C@H](O)[C@@H]1OP(=O)([O-])[O-])[C@@H](O)C(=O)NCCC(=O)NCCS
- O2 (MNXM735438; chebi:15379), O2, charge 0, SMILES O=O
- NAD(+) (MNXM8; chebi:57540), C21H26N7O14P2, charge -1, SMILES NC(=O)C1=CC=C[N+]([C@@H]2O[C@H](COP(=O)([O-])OP(=O)([O-])OC[C@H]3O[C@@H](N4C=NC5=C4N=CN=C5N)[C@H](O)[C@@H]3O)[C@@H](O)[C@H]2O)=C1
- H2O (WATER; mnx:WATER), H2O, charge 0, SMILES [H]O[H]

The same reaction in each source database:
- VMH 3HPVSTETCOAhcx: 2 Nicotinamide adenine dinucleotide + 2 Coenzyme A + O2 + 2 Water + 3-S-hydroxy-pravastatin-CoA => 2 h + 2 Nicotinamide adenine dinucleotide - reduced + 2 Acetyl-CoA + 2 Hydrogen peroxide + 3-S-hydroxy-pravastatin-tetranor-CoA
